Organism: Homo sapiens

Regulation collected from pathway and interaction resources:
- Binding partners, no direction known: GABARAPL2 [HuRI, IntAct; PMID 32296183]; MS4A3 [HuRI, IntAct; PMID 32296183]; TMEM79 [HuRI, IntAct; PMID 25416956, 31515488, 32296183]

Intercellular roles and location: ecm, intracellular, secreted, transmembrane

Target: TEX264
Identifier: Q9Y6I9
Protein name: Testis-expressed protein 264